tuberculosinol synthase (EC 3.1.7.8): catalytic mechanism

This enzyme is responsible for the conversion of tuberculosinyl diphosphate to tuberculosinol and the R and S iso-tuberculosinols. Tuberculosinols are one class of virulence factor in Mycobacterium tuberculosis. The active site for both of these functions is the same, but the R- and S-iso-tuberculosinol formation involves the addition of water at the C13 atom, rather than the C15, and involve an allylic rearrangement.
Reference protein: Tuberculosinyl adenosine transferase, Rv3378c (P9WJ61) of Mycobacterium tuberculosis (strain ATCC 25618 / H37Rv)
Reaction: water (CHEBI:15377) + tuberculosinyl diphosphate(3-) (CHEBI:58822) => tuberculosinol (CHEBI:50387) + diphosphate(3-) (CHEBI:33019)

Catalytic residues:
- Tyr51 (Tyr51 in PDB 3wql chain B, CATH 3.40.1180.10): proton acceptor, proton donor
- Asp34 (Asp34 in PDB 3wql chain B, CATH 3.40.1180.10): metal ligand

Mechanism proposal 1 (rating 3 of 3): This mechanism proposal represents the primary product of this enzyme. Tyr51 abstracts a proton from the catalytic water, which attacks the C15 position and eliminates the diphosphate group.
Step 1. Tyr51 abstracts a proton from the catalytic water, which attacks the C15 position and eliminates the diphosphate group.
Step 2. In an inferred return step, the product diphosphate abstracts a proton from Tyr51.
Chemical components: inferred reaction step, overall product formed, bimolecular nucleophilic substitution, native state of enzyme regenerated, overall reactant used, proton transfer
References: Characterization of the Rv3378c gene product, a new diterpene synthase for producing tuberculosinol and (13R, S)-isotuberculosinol (nosyberkol), from the Mycobacterium tuberculosis H37Rv genome. (PMID:21228491); Structure and inhibition of tuberculosinol synthase and decaprenyl diphosphate synthase from Mycobacterium tuberculosis. (PMID:24475925)
